EC 5.1.3.1: ribulose-phosphate 3-epimerase (BRENDA) (part 1 of 2)
Reaction: D-ribulose 5-phosphate = D-xylulose 5-phosphate
Class: Isomerases > Racemases and epimerases > Acting on carbohydrates and derivatives
Synonyms: Epimerase, ribulose phosphate 3-, Phosphoribulose epimerase, Phosphoketopentose 3-epimerase, Xylulose phosphate 3-epimerase, Ribulose phosphate 3-epimerase, Phosphoketopentose epimerase, Ribulose 5-phosphate 3-epimerase, D-Ribulose phosphate-3-epimerase, D-Ribulose-5-phosphate epimerase, D-Xylulose-5-phosphate 3-epimerase, D-Ribulose-5-P 3-epimerase, RPE, R5P3E, PPE, Pentose-5-phosphate 3-epimerase, D-ribulose-5-phosphate 3-epimerase, cyt-RPEase, Ru5P epimerase, D-ribulose 5-phosphate 3-epimerase, RPEase, Ru5Pepimerase, xylulose-5-P 3-epimerase, slr1622, ribulose-5-phosphate 3-epimerase, D-ribulose-5-phosphate-3-epimerase, rpeP, rpe1, rpe1-MGA3, rpeC, rpe2, rpe2-MGA3, rpe1-PB1
BRENDA pathways: pentose phosphate pathway; photosynthesis
KEGG pathways: Biosynthesis of secondary metabolites; Carbon fixation in photosynthetic organisms; Microbial metabolism in diverse environments; Pentose and glucuronate interconversions; Pentose phosphate pathway
MetaCyc pathways: Bifidobacterium shunt; Calvin-Benson-Bassham cycle; D-apionate degradation I (xylose isomerase family decarboxylase); D-apionate degradation II (RLP decarboxylase); D-threitol degradation; L-threitol degradation; Rubisco shunt; erythritol degradation I; erythritol degradation II; formaldehyde assimilation II (assimilatory RuMP Cycle); formaldehyde assimilation III (dihydroxyacetone cycle); heterolactic fermentation; pentose phosphate pathway (non-oxidative branch) I; pentose phosphate pathway (non-oxidative branch) II; pentose phosphate pathway (partial)

Protein in Spinacia oleracea: studied in [Nowitzki 1995, Teige 1989]; RPE (Q43157) [Chen 1999, Chen 1998]
Natural substrates and products in Spinacia oleracea: enzyme is integral to both the Calvin cycle and the oxidative pentose phosphate pathway [Nowitzki 1995]
Substrates and products in Spinacia oleracea: D-Ribulose 5-phosphate -> D-Xylulose 5-phosphate [Nowitzki 1995, Teige 1989, Chen 1999, Chen 1998]
Metals and ions in Spinacia oleracea: no requirement for a divalent metal ion in catalysis [Chen 1998]
Inhibitors (-) in Spinacia oleracea: DL-alpha-glycerophosphate (competitive) [Chen 1998]
Ki in Spinacia oleracea: 0.9 mM for DL-alpha-glycerophosphate (25°C, pH 8.0) [Chen 1998]
KM in Spinacia oleracea: 0.25 mM for D-ribulose 5-phosphate [Teige 1989]; 0.25 mM for D-ribulose 5-phosphate (pH 7.5) [Teige 1989]; 0.22 mM for D-ribulose 5-phosphate (wild-type enzyme) [Chen 1999]; 0.28 mM for D-ribulose 5-phosphate (mutant enzyme D186N) [Chen 1999]; 0.3 mM for D-ribulose 5-phosphate (mutant enzyme D186E) [Chen 1999]; 2.1 mM for D-ribulose 5-phosphate (mutant enzyme D186A) [Chen 1999]; 0.22 mM for D-ribulose 5-phosphate (25°C, pH 8.0) [Chen 1998]
kcat in Spinacia oleracea: 0.138 s-1 for D-ribulose 5-phosphate [Teige 1989]; 0.00033 s-1 for D-ribulose 5-phosphate (mutant enzyme D186A) [Chen 1999]; 0.13 s-1 for D-ribulose 5-phosphate (mutant enzyme D186N) [Chen 1999]; 1.1 s-1 for D-ribulose 5-phosphate (mutant enzyme D186E) [Chen 1999]; 7100 s-1 for D-ribulose 5-phosphate (wild-type enzyme) [Chen 1999]
Specific activity in Spinacia oleracea: 11610 µmol/min/mg [Chen 1998]
Localisation in Spinacia oleracea: chloroplast (stroma, 90% of the total epimerase is associated with thylakoid membranes) [Teige 1989]; chloroplast (stroma) [Teige 1989]
Source tissue in Spinacia oleracea: leaf [Teige 1989]
Variants in Spinacia oleracea: D186A (KM-value for D-ribulose 5-phosphate is increased 10fold, turnover-number is decreased to less than 0.1% of the wild-type value) [Chen 1999]; D186E (KM-value for D-ribulose 5-phosphate is unaltered, turnover-number is decreased to less than 0.1% of the wild-type value) [Chen 1999]; D186N (KM-value for D-ribulose 5-phosphate is unaltered, turnover-number is decreased to less than 0.1% of the wild-type value) [Chen 1999]
Subunits in Spinacia oleracea: octamer (8 * 23000, SDS-PAGE) [Teige 1989]; octamer (8 * 25000, SDS-PAGE) [Chen 1998]
Molecular weight in Spinacia oleracea: 23000 Da (8 * 23000, SDS-PAGE) [Teige 1989]; 180000 Da (gel filtration) [Teige 1989]; 25000 Da (8 * 25000, SDS-PAGE) [Chen 1998]; 200000 Da (gel filtration) [Chen 1998]
pH optimum in Spinacia oleracea: 8.3 [Teige 1989]; 8.3 (reaction with D-ribulose 5-phosphate) [Teige 1989]
pH range in Spinacia oleracea: 6.5-9 (pH 6.5: about 90% of maximal activity, pH 9.0: 95% of maximal activity) [Teige 1989]
pI in Spinacia oleracea: 6.3-6.8 (wild-type enzyme and mutant enzyme D186E, denaturing isoelectric focusing, pH gradient 5-8) [Chen 1999]; 6.6 (mutant enzymes D186A and D186N, denaturing isoelectric focusing, pH gradient 5-8) [Chen 1999]
Stability in Spinacia oleracea: DL-alpha-glycerophosphate or ethanol stabilize the extremely labile recombinant enzyme, but are unable to reverse the spontaneous loss of activity [Chen 1998]; drastically destabilized by 2-mercaptoethanol [Chen 1998]; DTT destabilizes [Chen 1998]
Storage in Spinacia oleracea: 2°C, wether in crude extracts or highly purified, the recombinant enzyme is inherently unstable [Chen 1998]
Cloning in Spinacia oleracea: expression in Escherichia coli [Nowitzki 1995]
Purification in Spinacia oleracea: mutant enzymes D186A, D186N, D186E [Chen 1999]
Names used in Spinacia oleracea: Ru5P epimerase [Chen 1999, Chen 1998]

Protein in Bacillus methanolicus: I3DTN4, rpe (I3DTP3), rpeC (I3DZ65) [Le 2017]
Natural substrates and products in Bacillus methanolicus: D-Ribulose 5-phosphate <=> D-Xylulose 5-phosphate [Le 2017]
Inhibitors (-) in Bacillus methanolicus: Co2+ (causes over 80% inhibition at 5 mM; causes over 80% inhibition at 5 mM; causes over 80% inhibition at 5 mM) [Le 2017]; Mg2+ (causes only slight inhibition at 5 mM; causes only slight inhibition at 5 mM; causes only slight inhibition at 5 mM) [Le 2017]; Mn2+ (causes 20% inhibition at 5 mM; causes 20% inhibition at 5 mM; causes 20% inhibition at 5 mM) [Le 2017]; EDTA does not affect the enzyme at 5 mM; EDTA does not affect the enzyme at 5 mM; EDTA does not affect the enzyme at 5 mM [Le 2017]; Zn2+ (causes complete inhibition at 5 mM; causes complete inhibition at 5 mM; causes complete inhibition at 5 mM) [Le 2017]
KM in Bacillus methanolicus: Michaelis-Menten kinetics [Le 2017]; 0.056 mM for D-ribulose 5-phosphate (recombinant enzyme, pH 7.7, 25°C) [Le 2017]; 0.058 mM for D-ribulose 5-phosphate (recombinant enzyme, pH 7.7, 25°C) [Le 2017]; 0.075 mM for D-ribulose 5-phosphate (recombinant enzyme, pH 7.7, 25°C) [Le 2017]
Function in Bacillus methanolicus: evolution (Bacillus methanolicus wild-type strain MGA3 possesses two putative rpe genes encoded on plasmid pBM19 (rpe1-MGA3) and on the chromosome (rpe2-MGA3). The Rpe2-MGA3 enzyme shows a 2fold lower Vmax and a significantly reduced thermostability compared to the Rpe1 protein) [Le 2017]; evolution (Bacillus methanolicus wild-type strain PB1 possesses one putative rpe gene encoded on plasmid pBM20 (rpe1-PB1)) [Le 2017]; metabolism (D-ribulose-5-phosphate-3-epimerase (RPE) is involved in the ribulose monophosphate (RuMP) cycle in Bacillus methanolicus. Strains MGA3 and PB1 exert alternative solutions to plasmid-dependent methylotrophy, including genetic organization, regulation, and biochemistry of RuMP cycle enzymes, overview) [Le 2017]; physiological function (Bacillus methanolicus uses the ribulose monophosphate (RuMP) cycle for methanol assimilation involving the enzyme D-ribulose-5-phosphate-3-epimerase (RPE). RPE catalyses the interconversion between D-xylulose-5-phosphate and D-ribulose-5-phosphate, which is the pentose precursor for nucleotide synthesis. In addition to the RuMP cycle, it is involved in the pentose phosphate pathway (PPP). It is presumably not essential for the metabolism of glucose or mannitol) [Le 2017]
Expression in Bacillus methanolicus: transcription of the plasmid-encoded gene is 10-15fold upregulated in cells growing on methanol compared to mannitol, while the chromosomal gene is transcribed at similar levels under both conditions [Le 2017]; up-regulated (transcription of the plasmid-encoded gene is 10-15fold upregulated in cells growing on methanol compared to mannitol) [Le 2017]; up-regulated (transcription of the plasmid-encoded gene is 10-15fold upregulated in cells growing on methanol compared to mannitol, while the chromosomal gene is transcribed at similar levels under both conditions) [Le 2017]
Source tissue in Bacillus methanolicus: Bacillus methanolicus has a growth optimum at 50°C and uses the ribulose monophosphate (RuMP) cycle for methanol assimilation [Le 2017]
Subunits in Bacillus methanolicus: hexamer [Le 2017]
pH optimum in Bacillus methanolicus: 7.7 (assay at) [Le 2017]
Temperature optimum in Bacillus methanolicus: 25 °C (assay at) [Le 2017]
Thermal stability in Bacillus methanolicus: presence of ribulose 5-phosphate reduces the melting temperatures of the RPE enzymes significantly by up to 10°C, while addition of Mg2+ has no effect on RPE thermostability [Le 2017]; 27 °C (purified recombinant His-tagged RPE2-MGA3 is completely stable at 27°C after 2 h) [Le 2017]; 27-80 °C (after 2 h, purified recombinant His-tagged RPE1-MGA3 is completely stable at up to 65°C, and retains 60% activity at 80°C) [Le 2017]; 27-80 °C (after 2 h, purified recombinant His-tagged RPE1-PB1 is completely stable at up to 65°C, with slightly reduced activity at 27°C, and about 70% reduced activity at 80°C) [Le 2017]; 37 °C (purified recombinant His-tagged RPE2-MGA3 retains 95% activity after 2 h) [Le 2017]; 50 °C (purified recombinant His-tagged RPE2-MGA3 retains 90% activity after 2 h) [Le 2017]; 65 °C (purified recombinant His-tagged RPE2-MGA3 retains 20% activity after 2 h) [Le 2017]; 80 °C (purified recombinant His-tagged RPE2-MGA3 retains below 5% activity after 2 h) [Le 2017]
Cloning in Bacillus methanolicus: gene rpe1 or rpeP is plasmid-encoded in Bacillus methanolicus strain MGA3, DNA and amino acid sequence determination and analysis, genomic organization, sequence comparisons and phylogenetic tree, real-time PCR enzyme expression analysis, recombinant expression of His-tagged enzyme in Escherichia coli strain BL21(DE3) [Le 2017]; gene rpe1 or rpeP is plasmid-encoded in Bacillus methanolicus strain PB1, DNA and amino acid sequence determination and analysis, genomic organization, sequence comparisons and phylogenetic tree, real-time PCR enzyme expression analysis, recombinant expression of His-tagged enzyme in Escherichia coli strain BL21(DE3) [Le 2017]; gene rpe2 or rpeC is encoded on the chromosome in Bacillus methanolicus strain MGA3, DNA and amino acid sequence determination and analysis, genomic organization, sequence comparisons and phylogenetic tree, real-time PCR enzyme expression analysis, recombinant expression of His-tagged enzyme in Escherichia coli strain BL21(DE3) [Le 2017]
Purification in Bacillus methanolicus: recombinant His-tagged enzyme from Escherichia coli strain BL21(DE3) by nickel affinity chromatography and diaylsis [Le 2017]
Names used in Bacillus methanolicus: D-ribulose-5-phosphate-3-epimerase [Le 2017]; RPE [Le 2017]; rpe1 [Le 2017]; rpe1-MGA3 [Le 2017]; rpe1-PB1 [Le 2017]; rpe2 [Le 2017]; rpe2-MGA3 [Le 2017]; rpeC [Le 2017]; rpeP [Le 2017]

Protein in Bos taurus: ox [Wood 1970]; calf [Wood 1979, Kiely 1973]; studied in [Terada 1985]
Substrates and products in Bos taurus: D-Ribulose 5-phosphate -> D-Xylulose 5-phosphate [Wood 1970, Wood 1979, Kiely 1973]; D-erythrose 4-phosphate -> D-erythrulose 4-phosphate (reaction of EC 5.1.3.1) [Terada 1985]; D-ribulose-5-phosphate -> D-xylulose 5-phosphate [Terada 1985]
Inhibitors (-) in Bos taurus: Cu(CH3COO)2 [Wood 1979]; D-deoxyribose 5-phosphate [Wood 1979]; HgCl2 [Wood 1979]; iodoacetate (weak) [Wood 1979]; NEM (weak) [Wood 1979]; PCMB [Wood 1979]; potassium phosphate (weak) [Wood 1979]; SO42- [Wood 1979]; HgCl2 (0.1 mM, 100% inhibition of D-ribulose-5-phosphate 3-epimerase activity) [Terada 1985]; potassium phosphate (10 mM, 49% inhibition of D-ribulose-5-phosphate 3-epimerase activity) [Terada 1985]; Sodium sulfate (20 mM, 65% inhibition of D-ribulose-5-phosphate 3-epimerase activity) [Terada 1985]
KM in Bos taurus: 0.19 mM for D-ribulose 5-phosphate [Wood 1979]; 2.9 mM for D-ribulose-5-phosphate [Kiely 1973]
Specific activity in Bos taurus: 9.05 µmol/min/mg (substrate D-erythrose 4-phosphate, pH 7.0, 30°C) [Terada 1985]; 6570 µmol/min/mg (substrate D-ribulose-5-phosphate, pH 7.0, 30°C) [Terada 1985]
Source tissue in Bos taurus: liver [Wood 1970, Wood 1979, Kiely 1973, Terada 1985]; muscle [Wood 1970]
Subunits in Bos taurus: dimer (2 * 22900, SDS-PAGE) [Wood 1979]; dimer (2 * 22500, SDS-PAGE) [Terada 1985]
Molecular weight in Bos taurus: 22900 Da (2 * 22900, SDS-PAGE) [Wood 1979]; 22500 Da (2 * 22500, SDS-PAGE) [Terada 1985]; 43000 Da (gel filtration) [Terada 1985]
pH optimum in Bos taurus: 7.4-7.6 [Wood 1979]; 8.5 [Terada 1985]
pI in Bos taurus: 4.8 (isoelectric focusing) [Terada 1985]
pH stability in Bos taurus: 5.5 (24 h, 25°C, about 70% loss of activity) [Wood 1979]; 7-8 (24 h, 25°C, stable) [Wood 1979]; 9 (24 h, 25°C, about 20% loss of activity) [Wood 1979]; 6.5-9.5 (22 h, 0°C, stable) [Terada 1985]
Thermal stability in Bos taurus: 60 °C (2 min, stable) [Wood 1979]; 65 °C (10 min, stable) [Terada 1985]
Storage in Bos taurus: 4°C, 10 mM Bistris/HCl buffer (pH 7.0), stable for about six months without any loss of enzymatic activity [Terada 1985]
Purification in Bos taurus: partial [Kiely 1973]
Application in Bos taurus: analysis (spectrophotometric assay for D-ribulose-5-phosphate 3-epimerase and D-ribose-5-phosphate ketol-isomerase) [Wood 1970]

Protein in Saccharomyces cerevisiae: studied in [Davis 1972, Williamson 1966, Sasajima 1974b, Bär 1996, Miosga 1996, Kiely 1973]; mutants sensitive to oxidative stress [Juhnke 1996]; metabolic engineering of a xylose-isomerase-expressing Saccharomyces cerevisiae strain for rapid anaerobic xylose fermentation. The overexpressed enzymes are EC 2.7.1.17, EC 5.3.1.6, EC 5.3.1.1, EC 2.2.1.1 and EC 2.2.1.2 [Kuyper 2005]; construction of strain TMP 3044 with multiple genetic modifications for enhanced xylose growth, one of the modifications is the overexpression of ribulose 5-phosphate epimerase [Karhumaa 2005]; RPE1 (P46969) [Shen 2015]
Natural substrates and products in Saccharomyces cerevisiae: enzyme of nonoxidative section of the pentose phosphate pathway [Sasajima 1974b]; enzyme of pentose-phosphate pathway [Miosga 1996]; D-Ribulose 5-phosphate <=> D-Xylulose 5-phosphate [Shen 2015]
Substrates and products in Saccharomyces cerevisiae: D-Ribulose 5-phosphate -> D-Xylulose 5-phosphate [Davis 1972, Williamson 1966, Sasajima 1974b, Bär 1996, Miosga 1996, Juhnke 1996, Kiely 1973]
KM in Saccharomyces cerevisiae: 15 mM for D-ribulose 5-phosphate (D-xylulose 5-phosphate) [Davis 1972]; 1.5 mM for D-ribulose 5-phosphate [Bär 1996]; 2.4 mM for D-ribulose-5-phosphate [Kiely 1973]
kcat in Saccharomyces cerevisiae: 1300 s-1 for D-ribulose 5-phosphate [Davis 1972]; 1300 s-1 for D-xylulose 5-phosphate [Davis 1972]
Function in Saccharomyces cerevisiae: malfunction (deletion of D-ribulose-5-phosphate 3-epimerase (RPE1) induces simultaneous utilization of xylose and glucose in xylose-utilizing Saccharomyces cerevisiae) [Shen 2015]
Variants in Saccharomyces cerevisiae: deletion of D-ribulose-5-phosphate 3-epimerase (RPE1) inducing simultaneous utilization of xylose and glucose in xylose-utilizing Saccharomyces cerevisiae, construction of RPE1 deletion strain, SyBE_Sc17004 (RPE1::TRP1), by one-step gene disruption strategy. To create a xylose-utilizing yeast, XYL1 and XYL2 genes from Scheffersomyces stipitis and XKS1 from Saccharomyces cerevisiae strain L2612 are assembled and inserted into the genome of strain L2612 at the Delta-locus, resulting in strain SyBE_Sc17002. Strain SyBE_Sc17004 is created by deleting RPE1 in SyBE_Sc17002. Triggering xylose consumption by the deletion of RPE1 at the beginning of mixed sugar fermentation [Shen 2015]
Subunits in Saccharomyces cerevisiae: dimer (2 * 26000, SDS-PAGE) [Bär 1996]; x * 25966, calculation from nucleotide sequence [Juhnke 1996]
Molecular weight in Saccharomyces cerevisiae: 45000 Da (gel filtration) [Williamson 1966]; 45900 Da (ultracentrifugation) [Williamson 1966]; 26000 Da (2 * 26000, SDS-PAGE) [Bär 1996]; 50000 Da (sedimentation equilibrium experiments) [Bär 1996]; 25966 Da (x * 25966, calculation from nucleotide sequence) [Juhnke 1996]
pH optimum in Saccharomyces cerevisiae: 8 [Williamson 1966]
Storage in Saccharomyces cerevisiae: -20°C, 0.5 M ammonium sulfate, stable for at least 2 months [Williamson 1966]; 4°C, stable as ammonium precipitate for several weeks [Bär 1996]
Cloning in Saccharomyces cerevisiae: the enzyme for ribulose 5-phosphate epimerase is localized to chromosome X [Juhnke 1996]; gene RPE1, subcloning in Escherichia coli DH5alpha, recombinant expression in Saccharomyces cerevisiae strain L2612 [Shen 2015]
Application in Saccharomyces cerevisiae: biotechnology (efficient utilization of the available glucose and xylose in the lignocellulosic hydrolysates is the important issue for economic cellulosic ethanol production. Simultaneous utilization of xylose is realized by the coupling of glucose metabolism and xylose utilization through RPE1 deletion in xylose-utilizing Saccharomyces cerevisiae) [Shen 2015]; synthesis (efficient utilization of the available glucose and xylose in the lignocellulosic hydrolysates is the important issue for economic cellulosic ethanol production. Simultaneous utilization of xylose is realized by the coupling of glucose metabolism and xylose utilization through RPE1 deletion in xylose-utilizing Saccharomyces cerevisiae) [Shen 2015]
Names used in Saccharomyces cerevisiae: D-ribulose-5-phosphate 3-epimerase [Shen 2015]; rpe1 [Shen 2015]

Protein in Homo sapiens: studied in [Karmali 1983]; malformed and severely mentally retarded girl with a de novo interstitial deletion 46,XX.del(2)(q32.lq34) [Miyazaki 1988, Dallapiccola 1988]; RPE (Q96AT9) [Liang 2011]
Substrates and products in Homo sapiens: D-Ribulose 5-phosphate -> D-Xylulose 5-phosphate [Karmali 1983, Miyazaki 1988, Dallapiccola 1988]; D-Ribulose 5-phosphate <=> D-Xylulose 5-phosphate [Liang 2011]
Metals and ions in Homo sapiens: Fe2+ (RPE uses Fe2+ for catalysis) [Liang 2011]
Source tissue in Homo sapiens: erythrocyte [Karmali 1983]; brain [Liang 2011]
Variants in Homo sapiens: D175A (inactive) [Liang 2011]; D37A (the mutation almost abolishes the enzymatic activity) [Liang 2011]; H35A (the mutation almost abolishes the enzymatic activity) [Liang 2011]; H70A (completely insoluble) [Liang 2011]; L12A (the mutation results in more than 50% decrease in the activity) [Liang 2011]; M141A (the mutation results in about 30% decrease in the activity) [Liang 2011]; M39A (the mutation results in about 10% decrease in the activity) [Liang 2011]; M72A (the mutation results in an almost 50% decrease in the activity) [Liang 2011]; S10A (the mutation almost abolishes the enzymatic activity) [Liang 2011]
Subunits in Homo sapiens: dimer (2 * 23000, SDS-PAGE) [Karmali 1983]
Molecular weight in Homo sapiens: 23000 Da (2 * 23000, SDS-PAGE) [Karmali 1983]; 45000 Da (gel filtration) [Karmali 1983]
Crystal structure in Homo sapiens: hanging drop vapor diffusion method, using 25% (w/v) PEG 3350, 100 mM Bis-Tris (pH 5.5), and 200 mM NaCl [Liang 2011]
Cloning in Homo sapiens: enzyme with half normal activity in a malformed and severely mentally retarded girl with a de novo interstitial deletion 46,XX.del(2)(q32.lq34). It is suggested that the gene for ribulose-phosphate 3-epimerase is located on the segment 2q32.1 to q34 [Miyazaki 1988, Dallapiccola 1988]; expressed in Escherichia coli BL21(DE3) cells [Liang 2011]
Purification in Homo sapiens: Ni-affinity column chromatography and Superdex G75 gel filtration [Liang 2011]
Application in Homo sapiens: analysis (direct assay procedure which exploits differences in CD spectrum between ribulose 5-phosphate and xylulose 5-phosphate) [Karmali 1983]
Names used in Homo sapiens: D-ribulose 5-phosphate 3-epimerase [Liang 2011]; RPE [Liang 2011]

Protein in Streptococcus pyogenes: rpe (Q9A1H8) [Akana 2006]
Substrates and products in Streptococcus pyogenes: D-Ribulose 5-phosphate -> D-Xylulose 5-phosphate [Akana 2006]
Metals and ions in Streptococcus pyogenes: Mg2+ (assay carried out at 10 mM Mg2+) [Akana 2006]
Activators (+) in Streptococcus pyogenes: Zn2+ (RPE is activated by Zn2+ which binds with a stoichiometry of one ion per polypeptide) [Akana 2006]
KM in Streptococcus pyogenes: 0.2 mM for D-ribulose 5-phosphate [Akana 2006]
kcat in Streptococcus pyogenes: 100 s-1 for D-ribulose 5-phosphate (RPE metal-free, stoichiometry of Zn2+: 0.1 ion per polypeptide, substrate 10 mM D-ribulose 5-phosphate) [Akana 2006]; 200 s-1 for D-ribulose 5-phosphate (mutant H34A, + 10 micromol/l ZnCl2) [Akana 2006]; 270 s-1 for D-ribulose 5-phosphate (mutant H67A, + 10 micromol/l ZnCl2) [Akana 2006]; 480 s-1 for D-ribulose 5-phosphate (RPE as isolated, stoichiometry of Zn2+: 0.3 ion per polypeptide, substrate 10 mM D-ribulose 5-phosphate) [Akana 2006]; 840 s-1 for D-ribulose 5-phosphate (RPE as isolated + 0.5 mM ZnCl2 present in assay, stoichiometry of Zn2+: 0.9 ion per polypeptide, substrate 10 mM D-ribulose 5-phosphate) [Akana 2006]; 870 s-1 for D-ribulose 5-phosphate (RPE metal-free + 0.5 mM ZnCl2 present in assay, stoichiometry of Zn2+: 0.9 ion per polypeptide, substrate 10 mM D-ribulose 5-phosphate) [Akana 2006]
Variants in Streptococcus pyogenes: D176A (no detectable activity, substrate= 10 mM D-ribulose 5-phosphate) [Akana 2006]; D36A (no detectable activity, substrate= 10 mM D-ribulose 5-phosphate) [Akana 2006]; H34A (mutant discloses decreased affinity for Zn2+, kcat = 200/sec, substrate = 10 mM D-ribulose 5-phosphate, +10 micromol/l ZnCl2) [Akana 2006]; H67A (mutant discloses decreased affinity for Zn2+, kcat = 270/sec, substrate = 10 mM D-ribulose 5-phosphate, +10 micromol/l ZnCl2) [Akana 2006]; H34A, D36A, H67A, and D176A mutants are constructed since these His and Asp residues are strictly conserved in all RPEs and are observed to coordinate Zn2+ in the reported structures of the RPE from rice [Akana 2006]
pH optimum in Streptococcus pyogenes: 7.5 (assay at) [Akana 2006]
Crystal structure in Streptococcus pyogenes: crystal structure of the RPE is solved at 1.8 A resolution in the presence of D-xylitol 5-phosphate, an inert analogue of the D-xylulose 5-phosphate substrate. This structure suggests that the 2,3-enediolate intermediate in the 1,1-proton transfer reaction is stabilized by bidentate coordination to the Zn2+ that also is liganded to His 34, Asp 36, His 67, and Asp 176, the carboxylate groups of the Asp residues are positioned also to function as the acid/base catalysts [Akana 2006]
Cloning in Streptococcus pyogenes: the gene encoding RPE is expressed in the Escherichia coli strain BL21 (DE3) [Akana 2006]
Purification in Streptococcus pyogenes: lysate is applied to a chelating sepharose fast flow column charged with Ni2+, the N-terminal His tag is removed by thrombin cleavage [Akana 2006]
Names used in Streptococcus pyogenes: D-ribulose 5-phosphate 3-epimerase [Akana 2006]; RPE [Akana 2006]

Protein in Oryza sativa: Os09g0505700 (Q9SE42) [Kopriva 2000, Jelakovic 2003]; studied in [Bhattacharya 2004]
Substrates and products in Oryza sativa: D-Ribulose 5-phosphate -> D-Xylulose 5-phosphate (the reaction mechanism involves a well stabilized cis-enediolate intermediate) [Jelakovic 2003]; D-xylulose 5-phosphate -> D-ribulose 5-phosphate [Bhattacharya 2004]
Localisation in Oryza sativa: cytosol (cyt-RPEase) [Kopriva 2000]; cytosol [Jelakovic 2003]
Subunits in Oryza sativa: dimer (2 * 24300, cyt-RPEase, calculation from nucleotide sequence) [Kopriva 2000]
Molecular weight in Oryza sativa: 24300 Da (2 * 24300, cyt-RPEase, calculation from nucleotide sequence) [Kopriva 2000]; 55000 Da (cyt-RPEase, gel filtration) [Kopriva 2000]
Crystal structure in Oryza sativa: crystals are produced with hanging drop method using 6 mg/ml cytosolic enzyme, 1.0 M ammonium sulfate, 50 mM Mops, pH 7.5, 1% w/v polyethylene glycol 400, 10 mM glycerol-3-phosphate and 5 mM L-arginine in the drop [Jelakovic 2003]
Cloning in Oryza sativa: expression of cytosoli enzyme in Escherichia coli [Kopriva 2000]
Purification in Oryza sativa: recombinant cytosolic enzyme [Kopriva 2000]
Application in Oryza sativa: synthesis (enzyme is involved in a cascade of eleven immobilized enzyme reactors in series used for the production of D-ribulose-1,5-bisphosphate from 3-phospho-D-glycerate) [Bhattacharya 2004]
Names used in Oryza sativa: cyt-RPEase [Kopriva 2000]; D-ribulose-5-phosphate 3-epimerase [Kopriva 2000]; RPEase [Bhattacharya 2004]; Ru5Pepimerase [Bhattacharya 2004]

Protein in Escherichia coli: studied in [Lyngstadaas 1995, Sobota 2011]
Natural substrates and products in Escherichia coli: enzyme is involved in carbohydrate metabolism [Lyngstadaas 1995]
Substrates and products in Escherichia coli: D-Ribulose 5-phosphate -> D-Xylulose 5-phosphate [Lyngstadaas 1995]; D-Ribulose 5-phosphate <=> D-Xylulose 5-phosphate [Sobota 2011]
Metals and ions in Escherichia coli: Co2+ (Co2+ is able to activate the enzyme in vitro) [Sobota 2011]; Fe2+ (the enzyme employs a ferrous iron atom as a solvent-exposed cofactor) [Sobota 2011]; Mn2+ (manganese can activate the enzyme in vitro in place of iron converting the enzyme to a form that is unaffected by H2O2) [Sobota 2011]; Ca2+, Cd2+, Cu2+, Mg2+, and Ni2+ do not activate the enzyme [Sobota 2011]; Zn2+ (Zn2+ is able to activate the enzyme in vitro) [Sobota 2011]
Oxidation stability in Escherichia coli: ribulose-5-phosphate 3-epimerase is vulnerable to H2O2 damage in vivo. H2O2 rapidly oxidizes the Fe2+ in a Fenton reaction, the oxidized iron is released immediately, causing a loss of activity. When purified enzyme is loaded with Mn2+, Co2+, or Zn2+, there is no loss in activity when challenged with H2O2 [Sobota 2011]
Names used in Escherichia coli: ribulose-5-phosphate 3-epimerase [Sobota 2011]; RPE [Sobota 2011]

References:
[Davis 1972] Davis, L.; Lee, N.; Glaser, L. On the mechanism of the pentose phosphate epimerase (1972), J. Biol. Chem., 247, 5862-5866.
[Wood 1970] Wood, T. Spectrophotometric assay for D-ribose-5-phosphate ketol-isomerase and for D-ribulose-5-phosphate 3-epimerase (1970), Anal. Biochem., 33, 297-306.
[Williamson 1966] Williamson, W.T.; Wood, W.A. D-Ribulose 5-phosphate 3-epimerase (1966), Methods Enzymol., 9, 605-608.
[Wood 1979] Wood, T. Purification and properties of D-ribulose-5-phosphate 3-epimerase from calf liver (1979), Biochim. Biophys. Acta, 570, 352-362.
[Karmali 1983] Karmali, A.; Drake, A.F.; Spencer, N. Purification, properties and assay of D-ribulose 5-phosphate 3-epimerase from human erythrocytes (1983), Biochem. J., 211, 617-623.
[Sasajima 1974b] Sasajima, K.; Yoneda, M. Simple procedures for the preparation of D-ribose-5-phosphate ketol-isomerase, D-ribulose-5-phosphate 3-epimerase and D-sedoheptulose-7-phosphate: D-glyceraldehyde-3-phosphate glycolaldehydetransferase (1974), Agric. Biol. Chem., 38, 1297-1303.
[Miyazaki 1988] Miyazaki, K.; Yamanaka, T.; Ogasawara, N. Interstitial deletion 2q32.1-->q34 in a child with half normal activity of ribulose 5-phosphate 3-epimerase (RPE) (1988), J. Med. Genet., 25, 850-851.
[Dallapiccola 1988] Dallapiccola, B.; Novelli, G.; Giannotti, A. Deletion 2q31.3-->2q33.3: gene dosage effect of ribulose 5-phosphate 3-epimerase (1988), Hum. Genet., 79, 92.
[Bär 1996] Bär, J.; Naumann, M.; Reuter, R.; Kopperschläger, G. Improved purification of ribulose 5-phosphate 3-epimerase from Saccharomyces cerevisiae and characterization of the enzyme (1996), Bioseparation, 6, 233-241.
[Nowitzki 1995] Nowitzki, U.; Wyrich, R.; Westhoff, P.; Henze, K.; Scharrenberger, C.; Martin, W. Cloning of the amphibolic Calvin cycle/OPPP enzyme D-ribulose-5-phosphate 3-epimerase (EC 5.1.3.1) from spinach chloroplasts: functional and evolutionary aspects (1995), Plant Mol. Biol., 29, 1279-1291.
[Miosga 1996] Miosga, T.; Zimmermann, F.K. Cloning and characterization of the first two genes of the non-oxidative part of the Saccharomyces cerevisiae pentose-phosphate pathway (1996), Curr. Genet., 30, 404-409.
[Teige 1989] Teige, M.; Melzer, M.; Suss, K.H. Purification, properties and in situ localization of the amphibolic enzymes D-ribulose 5-phosphate 3-epimerase and transketolase from spinach chloroplasts (1989), Eur. J. Biochem., 252, 237-244.
[Juhnke 1996] Juhnke, H.; Krems, B.; Kotter, P.; Entian, K.D. Mutants that show increased sensitivity to hydrogen peroxide reveal an important role for the pentose phosphate pathway in protection of yeast oxidative stress (1996), Mol. Gen. Genet., 252, 456-464.
[Lyngstadaas 1995] Lyngstadaas, A.; Lobner-Olesen, A.; Boye, E. Characterization of three genes in the dam-containing operon of Escherichia coli (1995), Mol. Gen. Genet., 247, 546-554.
[Kiely 1973] Kiely, M.E.; Stuart, A.L.; Wood, T. Partial purification and kinetic properties of ribose-5-phosphate ketol-isomerase and ribulose-5-phosphate 3-epimerase from various sources (1973), Biochim. Biophys. Acta, 293, 534-541.
[Chen 1999] Chen, Y.R.; Larimer, F.W.; Serpersu, E.H.; Hartman, F.C. Identification of a catalytic aspartyl residue of D-ribulose 5-phosphate 3-epimerase by site-directed mutagenesis (1999), J. Biol. Chem., 274, 2132-2136.
[Kopriva 2000] Kopriva, S.; Koprivova, A.; Suss, K.H. Identification, cloning, and properties of cytosolic D-ribulose-5-phosphate 3-epimerase from higher plants (2000), J. Biol. Chem., 275, 1294-1299.
[Jelakovic 2003] Jelakovic, S.; Kopriva, S.; Suss, K.H.; Schulz, G.E. Structure and catalytic mechanism of the cytosolic D-ribulose-5-phosphate 3-epimerase from rice (2003), J. Mol. Biol., 326, 127-135.
[Chen 1998] Chen, Y.R.; Hartman, F.C.; Lu, T.Y.; Larimer, F.W. D-Ribulose-5-phosphate 3-epimerase: cloning and heterologous expression of the spinach gene, and purification and characterization of the recombinant enzyme (1998), Plant Physiol., 118, 199-207.
[Kuyper 2005] Kuyper, M.; Hartog, M.M.P.; Toirkens, M.J.; Almering, M.J.H.; Winkler, A.A.; van Dijken, J.P.; Pronk, J.T. Metabolic engineering of a xylose-isomerase-expressing Saccharomyces cerevisiae strain for rapid anaerobic xylose fermentation (2005), FEMS Yeast Res., 5, 399-409.
[Bhattacharya 2004] Bhattacharya, S.; Schiavone, M.; Gomes, J.; Bhattacharya, S.K. Cascade of bioreactors in series for conversion of 3-phospho-D-glycerate into D-ribulose 1,5-bisphosphate: kinetic parameters of enzymes and operation variables (2004), J. Biotechnol., 111, 203-217.
[Karhumaa 2005] Karhumaa, K.; Hahn-Haegerdal, B.; Gorwa-Grauslund, M.F. Investigation of limiting metabolic steps in the utilization of xylose by recombinant Saccharomyces cerevisiae using metabolic engineering (2005), Yeast, 22, 359-368.
[Akana 2006] Akana, J.; Fedorov, A.A.; Fedorov, E.; Novak, W.R.; Babbitt, P.C.; Almo, S.C.; Gerlt, J.A. D-Ribulose 5-phosphate 3-epimerase: functional and structural relationships to members of the ribulose-phosphate binding (beta/alpha)8-barrel superfamily (2006), Biochemistry, 45, 2493-2503.
[Liang 2011] Liang, W.; Ouyang, S.; Shaw, N.; Joachimiak, A.; Zhang, R.; Liu, Z.J. Conversion of D-ribulose 5-phosphate to D-xylulose 5-phosphate: new insights from structural and biochemical studies on human RPE (2011), FASEB J., 25, 497-504.
[Sobota 2011] Sobota, J.M.; Imlay, J.A. Iron enzyme ribulose-5-phosphate 3-epimerase in Escherichia coli is rapidly damaged by hydrogen peroxide but can be protected by manganese (2011), Proc. Natl. Acad. Sci. USA, 108, 5402-5407.
[Terada 1985] Terada, T.; Mukae, H.; Ohashi, K.; Hosomi, S.; Mizoguchi, T.; Uehara, K. Characterization of an enzyme which catalyzes isomerization and epimerization of D-erythrose 4-phosphate (1985), Eur. J. Biochem., 148, 345-351.
[Le 2017] Le, S.B.; Heggeset, T.M.B.; Haugen, T.; Naerdal, I.; Brautaset, T. 6-Phosphofructokinase and ribulose-5-phosphate 3-epimerase in methylotrophic Bacillus methanolicus ribulose monophosphate cycle (2017), Appl. Microbiol. Biotechnol., 101, 4185-4200 .
[Shen 2015] Shen, M.H.; Song, H.; Li, B.Z.; Yuan, Y.J. Deletion of D-ribulose-5-phosphate 3-epimerase (RPE1) induces simultaneous utilization of xylose and glucose in xylose-utilizing Saccharomyces cerevisiae (2015), Biotechnol. Lett., 37, 1031-1036 .